Pathway figure: Contribution of the terpenoid and phenylpropanoid biosynthetic pathways to the accumulation of the major components of grapefruit peel essential oil
Paper: Assessing the Biosynthetic Capabilities of Secretory Glands in Citrus Peel. Siau Sie Voo, et al. Plant Physiol. 2012 May;159(1):81-94. PMC3375987, F5

Caption: Contribution of the terpenoid and phenylpropanoid biosynthetic pathways to the accumulation of the major components of grapefruit peel essential oil. A color code is used to indicate the origin of structural moieties in oil constituents: blue, terpenoid pathway; red, phenylpropanoid pathway; orange, derived from a polyketide synthase. The thickness of the reaction arrows and the percentages next to them indicate the relative distribution of carbon flux through the different pathway branches. Ac, Acetyl; DMAPP, dimethyl allyl diphosphate; DOXP, 1-deoxy-D-xylulose-5-phosphate; D-GAP, D-glyceraldehyde 3-phosphate; HMF, heptamethoxyflavone; IPP, isopentenyl diphosphate.
